NAD de novo biosynthesis II (from tryptophan)
GO-CAM causal activity model. Organism: Saccharomyces cerevisiae S288C.

Activities:
1. indoleamine 2,3-dioxygenase activity, enabled by BNA2 [automatically integrated combinatorial: GO_REF:0000123]
   dioxygen + L-tryptophan zwitterion => N-formyl-L-kynurenine zwitterion [GO_REF:0000123]
   occurs in: cytosol [GO_REF:0000123]
   part of: NAD+ biosynthetic process [GO_REF:0000123]
   provides input for step 3 (BNA3 arylformamidase activity) [automatically integrated combinatorial: GO_REF:0000123]; step 2 (BNA7 arylformamidase activity) [automatically integrated combinatorial: GO_REF:0000123]
2. arylformamidase activity, enabled by BNA7 [automatically integrated combinatorial: GO_REF:0000123]
   N-formyl-L-kynurenine zwitterion + water => L-kynurenine zwitterion + hydron + formate [GO_REF:0000123]
   occurs in: cytosol [GO_REF:0000123]
   part of: NAD+ biosynthetic process
   provides input for step 4 (BNA4 kynurenine 3-monooxygenase activity) [automatically integrated combinatorial: GO_REF:0000123]
3. arylformamidase activity, enabled by BNA3 [automatically integrated combinatorial: GO_REF:0000123]
   water + N-formyl-L-kynurenine zwitterion => hydron + formate + L-kynurenine zwitterion [GO_REF:0000123]
   occurs in: cytosol [GO_REF:0000123]
   part of: NAD+ biosynthetic process [GO_REF:0000123]
   provides input for step 4 (BNA4 kynurenine 3-monooxygenase activity) [automatically integrated combinatorial: GO_REF:0000123]
4. kynurenine 3-monooxygenase activity, enabled by BNA4 [automatically integrated combinatorial: GO_REF:0000123]
   hydron + dioxygen + NADPH(4-) + L-kynurenine zwitterion => water + 3-hydroxy-L-kynurenine zwitterion + NADP(3-) [GO_REF:0000123]
   occurs in: cytosol [GO_REF:0000123]
   part of: NAD+ biosynthetic process [GO_REF:0000123]
   provides input for step 5 (BNA5 kynureninase activity) [automatically integrated combinatorial: GO_REF:0000123]
5. kynureninase activity, enabled by BNA5 [automatically integrated combinatorial: GO_REF:0000123]
   water + 3-hydroxy-L-kynurenine zwitterion => hydron + 3-hydroxyanthranilate + L-alanine zwitterion [GO_REF:0000123]
   occurs in: cytosol [GO_REF:0000123]
   part of: NAD+ biosynthetic process [GO_REF:0000123]
   provides input for step 6 (BNA1 3-hydroxyanthranilate 3,4-dioxygenase activity) [automatically integrated combinatorial: GO_REF:0000123]
6. 3-hydroxyanthranilate 3,4-dioxygenase activity, enabled by BNA1 [automatically integrated combinatorial: GO_REF:0000123]
   dioxygen + 3-hydroxyanthranilate => hydron + cis,cis-2-amino-3-(3-oxoprop-1-enyl)but-2-enedioate [GO_REF:0000123]
   occurs in: cytosol [GO_REF:0000123]
   part of: NAD+ biosynthetic process [GO_REF:0000123]
7. 
   cis,cis-2-amino-3-(3-oxoprop-1-enyl)but-2-enedioate => water + quinolinate(2-) [GO_REF:0000123]
   occurs in: cytosol [GO_REF:0000123]
   part of: NAD+ biosynthetic process [GO_REF:0000123]
8. nicotinate-nucleotide diphosphorylase (carboxylating) activity, enabled by BNA6 [automatically integrated combinatorial: GO_REF:0000123]
   hydron + quinolinate(2-) + 5-O-phosphonato-alpha-D-ribofuranosyl diphosphate(5-) => carbon dioxide + diphosphoric acid + nicotinate D-ribonucleotide(2-) [GO_REF:0000123]
   occurs in: cytosol [GO_REF:0000123]
   part of: NAD+ biosynthetic process [GO_REF:0000123]
   provides input for step 10 (NMA1 nicotinate-nucleotide adenylyltransferase activity) [automatically integrated combinatorial: GO_REF:0000123]; step 9 (NMA2 nicotinate-nucleotide adenylyltransferase activity) [automatically integrated combinatorial: GO_REF:0000123]
9. nicotinate-nucleotide adenylyltransferase activity, enabled by NMA2 [automatically integrated combinatorial: GO_REF:0000123]
   nicotinate D-ribonucleotide(2-) + hydron + ATP(4-) => deamido-NAD(2-) + diphosphoric acid [GO_REF:0000123]
   occurs in: cytosol [GO_REF:0000123]
   part of: NAD+ biosynthetic process
   provides input for step 11 (QNS1 NAD+ synthase (glutamine-hydrolyzing) activity) [automatically integrated combinatorial: GO_REF:0000123]
10. nicotinate-nucleotide adenylyltransferase activity, enabled by NMA1 [automatically integrated combinatorial: GO_REF:0000123]
   hydron + ATP(4-) + nicotinate D-ribonucleotide(2-) => diphosphoric acid + deamido-NAD(2-) [GO_REF:0000123]
   occurs in: cytosol [GO_REF:0000123]
   part of: NAD+ biosynthetic process [GO_REF:0000123]
   provides input for step 11 (QNS1 NAD+ synthase (glutamine-hydrolyzing) activity) [automatically integrated combinatorial: GO_REF:0000123]
11. NAD+ synthase (glutamine-hydrolyzing) activity, enabled by QNS1 [automatically integrated combinatorial: GO_REF:0000123]
   water + ATP(4-) + L-glutamine zwitterion + deamido-NAD(2-) => hydron + diphosphoric acid + L-glutamate(1-) + adenosine 5'-monophosphate(2-) + NAD(1-) [GO_REF:0000123]
   occurs in: cytosol [GO_REF:0000123]
   part of: NAD+ biosynthetic process [GO_REF:0000123]

Gene products: BNA1, BNA2, BNA3, BNA4, BNA5, BNA6, BNA7, NMA1, NMA2, QNS1